Pathway figure: Two different proposed T4HN biosynthetic pathways catalyzed by PKS1
Paper: Unraveling polyketide synthesis in members of the genus Aspergillus. Yi-Ming Chiang, et al. Appl Microbiol Biotechnol. ;86(6):1719-1736. PMC3110678, F5

Caption: Two different proposed T4HN biosynthetic pathways catalyzed by PKS1. a Proposed biosynthetic pathway using mal-CoA as a starter unit and metabolites isolated from hetrologous expression of PKS1 in A. oryzae M-2-3. b Revisit the product distribution produced by wild type and TE/CLC less PKS1 by LC-ESI-MS. c Alternative proposed mechanism of T4HN (11) formation using acetyl-CoA as a starter unit. *: 14C-labeled carbon form acetyl-CoA
